D-threo-Isocitric acid (cpd00353) in ModelSEED biochemistry

formula C6H5O7, charge -3, mass 189.0; SMILES O=C([O-])C[C@H](C(=O)[O-])[C@@H](O)C(=O)[O-]; InChIKey ODBLHEXUDAPZAU-ZAFYKAAXSA-K

Synonyms: (1R, 2S)-1-hydroxypropane-1,2,3-tricarboxylate; (1R,2S)-1-Hydroxypropane-1,2,3-tricarboxylate; (1R,2S)-1-hydroxypropane-1,2,3-tricarboxylate; D-threo-isocitrate; D-isocitrate; I-CIT; isocitrate; isocitric acid

KEGG C00451; MetaCyc THREO-DS-ISO-CITRATE; ChEBI 15562; BiGG icit

Formed in:
- Citrate <=> D-threo-Isocitric acid (rxn15171, EC 4.2.1.3)
- D-threo-Isocitric acid [outside] <=> D-threo-Isocitric acid [inside] (rxn29365)
Consumed in:
- D-threo-Isocitric acid <=> D-erythro-Isocitric acid (rxn01665, EC 5.1.2.6)
- NADP + D-threo-Isocitric acid <=> NADPH + CO2 + 2-Oxoglutarate (rxn15022, EC 1.1.1.42)
- D-threo-Isocitric acid <=> Succinate + Glyoxalate (rxn15045, EC 4.1.3.1)
- NAD + D-threo-Isocitric acid <=> NADH + CO2 + 2-Oxoglutarate (rxn15056, EC 1.1.1.286, 1.1.1.41)
- NADP + D-threo-Isocitric acid <=> NADPH + H+ + Oxalosuccinate (rxn15278, EC 1.1.1.-, 1.1.1.42)
- D-threo-Isocitric acid <=> H2O + cis-Aconitate (rxn15280, EC 4.2.1.3)
- Caffeoyl-CoA + D-threo-Isocitric acid <=> CoA + 2-Caffeoylisocitrate (rxn15282, EC 2.3.1.126)
- NAD + D-threo-Isocitric acid <=> NADH + H+ + Oxalosuccinate (rxn20685, EC 1.1.1.-)
- NAD [inside] + D-threo-Isocitric acid [inside] <=> NADH [inside] + CO2 [outside] + 2-Oxoglutarate [inside] (rxn30716)
- Caffeoyl-CoA + D-threo-Isocitric acid <=> CoA + 2-[(E)-caffeoyl]-D-threo-isocitrate(3-) (rxn49369)
- NADP + D-threo-Isocitric acid <=> NADPH + H+ + (S)-oxalosuccinate (rxn49691)